CPD-18682 (cpd36629) in ModelSEED biochemistry

formula C98H175O18R6, charge 0; SMILES *CCCCCCCCCCCCC[C@@H](*)C[C@@H](C)C[C@@H](C)C[C@@H](C)C(=O)O[C@H](CCCCCCCCCCCCC*c1ccc(O[C@@H]2O[C@@H](C)[C@H](O)[C@@H](O[C@@H]3O[C@@H](C)[C@H](O)[C@@H](O[C@@H]4O[C@@H](C)[C@@H](O)[C@@H](O)[C@@H]4O)[C@H]3O)[C@H]2OC)cc1)C[C@@H](CCCC[C@H](C)[C@@H](C*)OC)OC(=O)[C@H](C)C[C@H](C)C[C@H](C)C[C@H](*)CCCCCCCCCCCCC*

Synonyms: an [alpha-L-fucopyranosyl-(1->3)-alpha-L-rhamnopyranosyl-(1->3)-2-O-methyl-alpha-L-rhamnopyranosyl] dimycocerosyl phenol-phthiocerol

MetaCyc CPD-18682

Formed in:
- GDP-beta-L-fucose + CPD-18681 <=> GDP + H+ + CPD-18682 (rxn43022, EC 2.4.1.M5)
Consumed in:
- S-Adenosyl-L-methionine + CPD-18682 <=> S-Adenosyl-homocysteine + H+ + CPD-18683 (rxn46840)